Chemical reaction pathway of the tricarboxylic acid cycle (TCA; also known as the Krebs cycle and the citric acid cycle); catalytic enzymes are indicated in pink boxes, with fumarase, the subject of this study, highlighted in red
Structure of fumarate hydratase from Rickettsia prowazekii, the agent of typhus and suspected relative of the mitochondria. Isabelle Phan, et al. Acta Crystallogr Sect F Struct Biol Cryst Commun. 2011 Sep 1;67(Pt 9):1123-1128. PMC3169413, F1

Chemical reaction pathway of the tricarboxylic acid cycle (TCA; also known as the Krebs cycle and the citric acid cycle); catalytic enzymes are indicated in pink boxes, with fumarase, the subject of this study, highlighted in red. This figure was prepared with CellDesigner (Funahashi et al., 2003).
